MNXR185611: holocytochrome-c synthase

Reaction: an apo-[c-type cytochrome] with reduced L-cysteine residues + HEME_C = Cytochromes-c
Not balanced or not checked.
Compounds:
- an apo-[c-type cytochrome] with reduced L-cysteine residues (MNXM167074; metacycM:Apocytochromes-c), C16H21N7O6S2*4, charge 0, SMILES [*]N[C@@H](CS)C(=O)N[C@@H]([*])C(=O)NC([*])C(=O)N[C@@H](CS)C(=O)N[C@@H](CC1=CNC=N1)C(=O)O[*]
- HEME_C (MNXM819993; seedM:cpd37301), C34H34FeN4O4S2, charge 0, SMILES CC1=C(CCC(=O)[O-])C2=[N+]3C1=CC1=C(C)C(C(C)S)=C4C=C5C(C)=C(C(C)S)C6=CC7=C(C)C(CCC(=O)[O-])=C([CH+]2)N7[Fe]3(N56)N14
- Cytochromes-c (MNXM731582; seedM:cpd26794), C50H52FeN11O10S2*4, charge -1, SMILES [*][NH2+][C@H]1CSC(C)C2=C3C=C4C(C)=C(C5=CC6=C(C)C(CCC(=O)[O-])=C7[CH+]C8=[N+]9C(=CC(=C2C)N3[Fe-2]9(N45)N67)C(C)=C8CCC(=O)[O-])C(C)SC[C@@H](C(=O)N[C@@H](CC2=CN=CN2)C(=O)O[*])NC(=O)C([*])NC(=O)[C@H]([*])NC1=O
EC numbers: 4.4.1.17 (holocytochrome-c synthase)

The same reaction in each source database:
- ModelSEED rxn44235: Cytochromes-c = Apocytochromes-c + HEME_C
